Drug: Peretinoin (JAN)
KEGG drug D06406

Properties
Formula: C20H30O2
Exact mass: 302.2246
Mol weight: 302.45

Efficacy
Antineoplastic

Class
Vitamin and mineral
DG01604  Retinol derivative

Classification
Drug groups > Vitamin and mineral > DG01604  Retinol derivative

Cross-references
CAS: 81485-25-8
PubChem: 47208063
LigandBox: D06406
